vreI regulon
Pseudomonas aeruginosa PAO1, Abasy Atlas

Regulator gene: PA0675, ECF sigma factor VreI

Targets (4):
- vreR (PA0676), sigma factor regulator VreR: strong evidence
- PA2384, hypothetical protein: strong evidence
- PA0149, ECF subfamily sigma-70 factor: strong evidence
- PA5403, transcriptional regulator: strong evidence
